Pathway: L-tryptophan biosynthesis
Organism: Buchnera aphidicola subsp. Rhopalosiphum padi

Class: Amino-acid biosynthesis

Sub-pathway: L-tryptophan from chorismate
Step 1 of 5: Anthranilate synthase component 1, gene trpE, UniProt Q44691, EC 4.1.3.27
  chorismate + L-glutamine = anthranilate + pyruvate + L-glutamate + H(+) [RHEA:21732]
  Cofactors: Mg(2+)
  Regulation: Feedback inhibited by tryptophan.
  Function: Part of a heterotetrameric complex that catalyzes the two-step biosynthesis of anthranilate, an intermediate in the biosynthesis of L-tryptophan. In the first step, the glutamine-binding beta subunit (TrpG) of anthranilate synthase (AS) provides the glutamine amidotransferase activity which generates ammonia as a substrate that, along with chorismate, is used in the second step, catalyzed by the large alpha subunit of AS (TrpE) to produce anthranilate. In the absence of TrpG, TrpE can synthesize anthranilate directly from chorismate and high concentrations of ammonia (By similarity).
Step 5 of 5: Tryptophan synthase beta chain, gene trpB, UniProt Q44688, EC 4.2.1.20
  (1S,2R)-1-C-(indol-3-yl)glycerol 3-phosphate + L-serine = D-glyceraldehyde 3-phosphate + L-tryptophan + H2O [RHEA:10532]
  Cofactors: pyridoxal 5'-phosphate
